Colchicine
Cyprinus carpio, Comparative Toxicogenomics Database, MeSH D003078

Effects on cell and tissue processes:
- Colchicine results in increased micronucleus organization, in Brain, Cells, Cultured (PMID 32700163)
